Pathway figure: MicroRNAs Modulate the Dynamics of the NFKB Signaling Pathway
Paper: MicroRNAs Modulate the Dynamics of the NF-κB Signaling Pathway. Candida Vaz, et al. PLoS One. 2011;6(11):e27774. PMC3219691, Figure 5
Possible Homo sapiens genes, matched automatically to the figure's text: IKBKB, NFKB2, RELB, NFKB1, CHUK, REL, IKBKG, RELA

Caption: IKK frees NF-κB from inhibition by IκB. The miRNA targets the inhibitors of NF-κB (IκB). The sign “+” indicates activation whereas the sign “−” indicates repression.
